WHAMM (Homo sapiens): relations recorded in Comparative Toxicogenomics Database
Gene-to-gene relations here were derived automatically, often by joining two papers through a shared chemical. They need not mean that one gene acts on the other.

WHAMM has its expression controlled by INS [PMID 28628672]; NOG [PMID 27188386].
WHAMM is affected by 3-isobutyl-1-methyl-7H-xanthine [PMID 28628672]; 4,4'-sulfonyldiphenol [PMID 28628672]; Arsenic [PMID 27838757]; N(alpha)-methyl-L-tryptophan [PMID 31054353]; acrylamide [PMID 32763439]; aflatoxin B1 [PMID 27153756]; all-trans-retinoic acid [PMID 33167477]; aristolochic acid A [PMID 33212167]; benzo[a]pyrene [PMID 27901495]; bisphenol A [PMID 28628672, 31601247]; caffeine [PMID 35688186]; cisplatin [PMID 27392435]; crocidolite asbestos [PMID 18687144]; cylindrospermopsin [PMID 24921660]; dexamethasone [PMID 28628672]; dorsomorphin [PMID 27188386]; doxorubicin [PMID 29803840]; ethyl methanesulfonate [PMID 23649840]; formaldehyde [PMID 23649840]; indometacin [PMID 28628672]; lead(0) [PMID 28903495]; methyl methanesulfonate [PMID 23649840]; nickel atom [PMID 23195993]; phenylmercury acetate [PMID 26272509, 27188386]; sunitinib [PMID 31533062].
WHAMM is affected by urethane [PMID 28818685]; valproic acid [PMID 23179753, 29154799]; zoledronic acid [PMID 20977926].